Curated lipid reactions of one Homo sapiens enzyme (SwissLipids):

- N-(hexadecanoyl)-sphing-4-enine => N-(hexadecanoyl)-sphing-4-enine [RHEA:45721]

Together, these records describe COL4A3BP (Ceramide transfer protein, Q9Y5P4), Homo sapiens.